L-tryptophan degradation via tryptamine
Source: HumanCyc, through Pathway Commons. Organism: Homo sapiens.
Genes (4): AKR1A1, ALDH3A2, DDC, MAOB
Small molecules (7): L-tryptophan zwitterion; ammonium; hydrogen peroxide; indol-3-ylacetaldehyde; indole-3-acetate; tryptaminium; tryptophol
These relations were computed from reaction records, so a cited paper may support only one of the underlying steps.

Network:
- DDC catalyses a step that precedes the step catalysed by MAOB [PMID 4091266, 16402116].
- MAOB catalyses a step that precedes the step catalysed by AKR1A1 [PMID 4156831, 8255365, 8920635, 9653080, 9924972, 10389141 and 8 more]; ALDH3A2 [PMID 3996536, 4156831, 8920635, 9653080, 9884322, 9924972 and 5 more].
- indol-3-ylacetaldehyde is consumed under control of AKR1A1; ALDH3A2 [PMID 9884322, 18983992, 18983993].
- tryptaminium is consumed under control of MAOB [PMID 8920635, 9653080, 9924972, 15035803, 16402116].
- L-tryptophan zwitterion is consumed under control of DDC [PMID 4091266].
- indol-3-ylacetaldehyde is used to produce tryptophol; indole-3-acetate [PMID 6377948, 9884322, 18983992, 18983993].
- tryptaminium is used to produce ammonium, hydrogen peroxide, indol-3-ylacetaldehyde [PMID 8920635, 9653080, 9924972, 15035803].
- L-tryptophan zwitterion is used to produce tryptaminium.
- AKR1A1 controls production of tryptophol.
- ALDH3A2 controls production of indole-3-acetate [PMID 9884322, 18983992, 18983993].
- DDC controls production of tryptaminium [PMID 4091266].
- MAOB controls production of hydrogen peroxide [PMID 3996536, 4016087, 4156831, 6788990, 8255365, 8920635 and 9 more]; indol-3-ylacetaldehyde [PMID 8920635, 9653080, 9924972, 15035803, 16402116, 26686552]; ammonium [PMID 3996536, 4156831, 8255365, 8920635, 9653080, 9924972 and 7 more].